felinine and 3-methyl-3-sulfanylbutan-1-ol biosynthesis

Organisms with evidence: Felis catus, Arabidopsis thaliana, Homo sapiens, Saccharomyces cerevisiae, Corynebacterium striatum, Streptococcus anginosus, Escherichia coli str. K-12 substr. MG1655, Ruegeria pomeroyi DSS-3, Roseovarius nubinhibens ISM, Corynebacterium sp., Gallus gallus, Fusobacterium nucleatum, Salmonella enterica subsp. enterica serovar Typhimurium str. LT2
Source: MetaCyc

Reactions in order:
1. 3-(glutathion-S-yl)-(3-methyl)butanol + H2O => S-(3-methylbutan-3-yl)-L-cysteinylglycine + L-glutamate (EC 3.4.19.13; RXN-19732)
   no enzyme is linked to this step in the database
2. S-(3-methylbutan-3-yl)-L-cysteinylglycine + H2O => felinine + glycine (EC 3.4.13.23; RXN-19731)
   enzyme: S-(3-methylbutan-3-yl)-L-cysteinylglycine hydrolase [Felis catus], encoded by CES5A (Q8I034)
3. felinine => 3-methyl-3-sulfanylbutan-1-ol + 2-aminoprop-2-enoate (RXN-19546)
   no enzyme is linked to this step in the database
4. 2-aminoprop-2-enoate => 2-iminopropanoate (RXN-15124; spontaneous)
   enzyme: Cystine lyase CORI3 [Arabidopsis thaliana], encoded by CORI3 (At4g23600)
   enzyme: Cystathionine gamma-lyase [Homo sapiens], encoded by CTH (P32929)
   enzyme: Putative cystathionine beta-lyase [Saccharomyces cerevisiae], encoded by IRC7 (YFR055W); located in cytoplasm
   enzyme: Cystathionine beta-lyase [Saccharomyces cerevisiae], encoded by STR3 (YGL184C); located in peroxisomal membrane
   enzyme: Cysteine-S-conjugate beta-lyase [Corynebacterium striatum], encoded by metC (Q64HC5)
   enzyme: enzyme [Streptococcus anginosus], encoded by lcd (Q8L0M8)
   enzyme: Kynurenine--oxoglutarate transaminase 3 [Homo sapiens], encoded by CCBL2 (Q6YP21)
   enzyme: Kynurenine--oxoglutarate transaminase 1 [Homo sapiens], encoded by CCBL1 (Q16773)
   enzyme: Cystathionine beta-lyase, chloroplastic [Arabidopsis thaliana], encoded by CBL1 (At3g57050)
   enzyme: Cysteine synthase B [Escherichia coli], encoded by cysM (b2421); located in cytosol
   enzyme: Cysteine synthase A [Escherichia coli], encoded by cysK (b2414); located in cytosol
   enzyme: L-cysteate sulfo-lyase [Ruegeria pomeroyi], encoded by cuyA (SPOA0158)
   enzyme: L-cysteate sulfo-lyase [Roseovarius nubinhibens], encoded by cuyA (ISM_09626)
   enzyme: D-cysteine desulfhydrase [Escherichia coli], encoded by dcyD (b1919); located in cytosol
   enzyme: L-serine dehydratase/L-threonine deaminase [Homo sapiens], encoded by SDS (P20132)
   enzyme: Serine dehydratase-like [Homo sapiens], encoded by SDSL (Q96GA7)
   enzyme: L-threonine dehydratase catabolic TdcB [Escherichia coli], encoded by tdcB (b3117); located in cytosol
   enzyme: enzyme [Corynebacterium sp.], encoded by sdaA (Q8NQ09)
   enzyme: L-serine dehydratase TdcG [Escherichia coli], encoded by tdcG (b4471)
   enzyme: L-serine dehydratase 1 [Escherichia coli], encoded by sdaA (b1814); located in cytosol
   enzyme: L-serine dehydratase 2 [Escherichia coli], encoded by sdaB (b2797)
   enzyme: D-serine dehydratase [Escherichia coli], encoded by dsdA (b2366); located in cytosol
   enzyme: D-serine dehydratase [Gallus gallus], encoded by chDSD (A9CP13)
   enzyme: enzyme [Fusobacterium nucleatum], encoded by cdl (Q8L0X3)
   enzyme: Protein MalY [Escherichia coli], encoded by malY (b1622); located in cytosol
   enzyme: Cystathionine beta-lyase MetC [Escherichia coli], encoded by metC (b3008); located in cytosol
   enzyme: UPF0597 protein YhaM [Escherichia coli], encoded by cyuA (b4470); located in cytosol
   enzyme: Tryptophanase [Escherichia coli], encoded by tnaA (b3708); located in cytosol
5. 2-iminopropanoate + H2O => pyruvate + ammonium (EC 3.5.99.10; RXN-15127; spontaneous)
   enzyme: 2-iminopropanoate deaminase [Salmonella enterica], encoded by ridA (STM4458)

Genes (27): CES5A, CORI3, CTH, IRC7, STR3, metC, lcd, CCBL2, CCBL1, CBL1, cysM, cysK, cuyA, dcyD, SDS, SDSL, tdcB, sdaA, tdcG, sdaB, dsdA, chDSD, cdl, malY, cyuA, tnaA, ridA

Identifier: PWY-8001
Pathway class: Sulfur-Containing Secondary Compound Biosynthesis
Expected taxonomic range: Eukaryota
Key reactions: S-(3-methylbutan-3-yl)-L-cysteinylglycine hydrolase
